MNXR174919: oligopeptide-transporting ATPase

Reaction: H(+) [side 1] + ADP [side 1] + Aeruginopeptin 228B [side 1] + phosphate [side 1] = ATP [side 1] + Aeruginopeptin 228B [side 2] + H2O [side 1]
Mass and charge balanced. Transport between compartments.
Compounds:
- H(+) (MNXM1; mnx:PROTON), H, charge 1, SMILES [H+]
- ADP (MNXM40333; chebi:456216), C10H12N5O10P2, charge -3, SMILES NC1=NC=NC2=C1N=CN2[C@@H]1O[C@H](COP(=O)([O-])OP(=O)([O-])[O-])[C@@H](O)[C@H]1O
- Aeruginopeptin 228B (MNXM40375; chebi:80075), C52H72N8O15, charge 0, SMILES CCC(C)C1NC(=O)C(CC2=CC=CC=C2)N(C)C(=O)C(C(C)O)N2C(=O)C(CCC2O)NC(=O)C(CC2C=CC(O)CC2)NC(=O)C(NC(=O)C(CCC(N)=O)NC(=O)C(O)CC2=CC=C(O)C=C2)C(C)OC1=O
- phosphate (MNXM9; chebi:43474), HO4P, charge -2, SMILES [H]OP(=O)([O-])[O-]
- ATP (MNXM3; chebi:30616), C10H12N5O13P3, charge -4, SMILES NC1=NC=NC2=C1N=CN2[C@@H]1O[C@H](COP(=O)([O-])OP(=O)([O-])OP(=O)([O-])[O-])[C@@H](O)[C@H]1O
- H2O (WATER; mnx:WATER), H2O, charge 0, SMILES [H]O[H]
EC numbers: 3.6.3.23 (Transferred entry: 7.4.2.6)

The same reaction in each source database:
- ModelSEED rxn18606 (oligopeptide-transporting ATPase; 3.6.3.23-RXN.ce.metaexp.CPD-10383_CPD-10383; ATP phosphohydrolase (oligopeptide-importing); oligopeptide permease): H2O [inside] + ATP [inside] + Aeruginopeptin 228B [outside] = ADP [inside] + Phosphate [inside] + H+ [inside] + Aeruginopeptin 228B [inside]
